EC 3.2.1.190: dioscin glycosidase (3-O-beta-D-Glc-diosgenin-forming)

Reaction catalysed:
- dioscin + 2 H2O = diosgenin 3-O-beta-D-glucoside + 2 L-rhamnopyranose
Other names: dioscin-alpha-L-rhamnosidase
Comments:
- The enzyme is involved in the hydrolysis of the steroid saponin dioscin by the digestive system of Sus scrofa (pig). cf. EC 3.2.1.189.
Class: Hydrolases (EC 3.-.-.-) > Glycosylases (EC 3.2.-.-) > Glycosidases, i.e. enzymes hydrolyzing O- and S-glycosyl compounds (EC 3.2.1.-)
Rhea reactions: dioscin + 2 H2O = diosgenin 3-O-beta-D-glucoside + 2 L-rhamnopyranose (RHEA:38939)
